MDM30 (SGD:S000004360)
GO-CAM causal activity model. Organism: Saccharomyces cerevisiae S288C.

Annotated activities:
- MDM30 acts in protein catabolic process [mutant phenotype: PMID 16735578]
- MDM30 acts in regulation of mRNA export from nucleus [mutant phenotype: PMID 19376128]
- MDM30 acts in SCF-dependent proteasomal ubiquitin-dependent protein catabolic process [physical interaction: PMID 18353967]
- MDM30 acts in ubiquitin-dependent protein catabolic process [mutant phenotype: PMID 18353967]
- MDM30 acts in mitochondrial fusion [mutant phenotype: PMID 16790496]
- MDM30 acts in mitochondrion organization [mutant phenotype: PMID 11907266]
Other statements:
- MDM30 (contributes to ubiquitin-protein transferase activity) [mutant phenotype: PMID 18353967]
- MDM30 (located in mitochondrion) [high throughput direct assay: PMID 14576278]
- MDM30 (located in nucleus) [high throughput direct assay: PMID 26928762]
- MDM30 (part of SCF ubiquitin ligase complex) [physical interaction: PMID 14747994]